A KEGG ortholog group

## Functional classification
* KEGG Orthology (KO) > Brite Hierarchies > Protein families: metabolism > Peptidases and inhibitors
* Peptidases and inhibitors > Serine peptidases > Family S1: chymotrypsin family

Name of this ortholog: transmembrane protease serine 11E
KEGG ortholog K09642
Symbol: TMPRSS11E
EC: 3.4.21.-

## Genes in model organisms
* Homo sapiens (human): TMPRSS11E
* Mus musculus (house mouse): Tmprss11e
* Rattus norvegicus (rat): Tmprss11e

## References
* Hobson JP et al. Mouse DESC1 is located within a cluster of seven DESC1-like genes and encodes a type II transmembrane serine protease that forms serpin inhibitory complexes. J Biol Chem 279:46981-94 (2004) doi:10.1074/jbc.M403299200
